# 3-Methylsalicylaldehyde + NAD+ + H2O <=> 3-Methylsalicylate + NADH + H+
KEGG reaction R06914

Equation
3-Methylsalicylaldehyde + NAD+ + H2O <=> 3-Methylsalicylate + NADH + H+

Compounds
* H2O (C00001, H2O)
* NAD+ (C00003, C21H28N7O14P2)
* NADH (C00004, C21H29N7O14P2)
* H+ (C00080, H)
* 3-Methylsalicylaldehyde (C14087, C8H8O2)
* 3-Methylsalicylate (C14088, C8H8O3)

Substrate-product pairs
* NAD+ / NADH (RC00001)
* 3-Methylsalicylaldehyde / 3-Methylsalicylate (RC00075)

Pathways
* Naphthalene degradation (map00626)
* Microbial metabolism in diverse environments (map01120)
* Degradation of aromatic compounds (map01220)

Enzymes
* (EC 1.2.1.-)

Comment
* 3-methylsalicylaldehyde dehydrogenase
